Reaction catalysed:
- a (2R)-2-hydroxycarboxylate + A = a 2-oxocarboxylate + AH2
Rhea reactions: a (2R)-2-hydroxycarboxylate + A = a 2-oxocarboxylate + AH2 (RHEA:23664)
Cofactors recorded on its proteins: [4Fe-4S] cluster (1), Mo-molybdopterin (1)

Swiss-Prot proteins (1 in 1 organisms):
- Proteus hauseri: Q9R4Y1

This is EC 1.1.99.30, 2-oxo-acid reductase.
Other names: (2R)-hydroxycarboxylate-viologen-oxidoreductase; 2-oxoacid reductase; HVOR
Class: Oxidoreductases (EC 1.-.-.-) > Acting on the CH-OH group of donors (EC 1.1.-.-) > With other acceptors (EC 1.1.99.-)
Comments:
- Has broad substrate specificity, with 2-oxo-monocarboxylates and 2-oxo-dicarboxylates acting as substrates.
- Branching in a substrate at the C-3 position results in loss of activity.
- The enzyme from Proteus sp. is inactivated by oxygen.
